Arabidopsis thaliana: enzymatic reactions outside pathways, EC 2.3

Source: AraCyc

Reactions:
- a 2-acylglycerol + an acyl-CoA <=> a 1,2-diglyceride + coenzyme A (EC 2.3.1.22; 2-ACYLGLYCEROL-O-ACYLTRANSFERASE-RXN)
   enzyme: 2-acylglycerol O-acyltransferase, encoded by AT1G77420.1, AT3G55180.1, AT3G02030.2, AT5G11650.1, AT3G62860.1, AT2G39410.2, AT3G55190.1, AT5G19290.1, AT5G16120.4, AT2G39400.1, AT1G52760.1, AT1G11090.1, AT5G14980.1, AT2G47630.1, AT2G39420.1, AT1G73480.1, AT1G54570.1; evidence: computational
- acetyl-CoA + an aliphatic α,ω-diamine => Aliphatic-N-Acetyl-Diamines + coenzyme A + H+ (EC 2.3.1.57; DIAMACTRANS-RXN)
   enzyme: diamine N-acetyltransferase, encoded by AT2G04845.1, AT2G32030.1, AT3G22560.1, AT2G32020.1; evidence: computational
- 22-carboxy-docosanoyl-CoA + sn-glycerol 3-phosphate <=> coenzyme A + 2-C22:0-DCA-LPA (EC 2.3.1.198; RXN-13734)
   enzyme: sn-2-glycerol-3-phosphate C22:0-DCA-CoA acyl transferase, encoded by AT3G11430.1, AT3G11325.2; evidence: computational
- 2-methylbutanoyl-CoA + an [apo BCAA dehydrogenase E2 protein] N6-dihydrolipoyl-L-lysine <=> an [apo BCAA dehydrogenase E2 protein] N6-S-[2-methylbutanoyl]dihydrolipoyl-L-lysine + coenzyme A (EC 2.3.1.168; MBCOA-DHLIPOAMIDE-RXN)
   enzyme: dihydrolipoyllysine-residue (2-methylpropanoyl)transferase, encoded by AT1G48030.1, BCE2 (AT3G06850.1); evidence: computational
- a (5Z)-dodec-5-enoyl-[acp] + a malonyl-[acp] + H+ <=> a (7Z)-3-oxotetradec-7-enoyl-[acp] + a soluble [acyl-carrier protein] + CO2 (EC 2.3.1.41; RXN-10654)
   enzyme: β-ketoacyl-acyl-carrier-protein synthase I, encoded by AT1G74960.2; evidence: computational
- a 1,2-diacyl-sn-glycerol + a phospholipid <=> a triacyl-sn-glycerol + a lyso-phospholipid (EC 2.3.1.158; 2.3.1.158-RXN)
   enzyme: phospholipid:diacylglycerol acyltransferase, encoded by AT3G44830.1, AT1G04010.1, AT5G13640.1; evidence: computational
- N-debenzoyl-(3'-RS)-taxol + benzoyl-CoA <=> H+ + taxol + coenzyme A (EC 2.3.1; RXN-8859)
   enzyme: 3'-N-debenzoyl-2'-deoxytaxol N-benzoyltransferase, encoded by AT3G47170.1; evidence: computational
- 16-epivellosimine + acetyl-CoA <=> vinorine + coenzyme A (EC 2.3.1.160; 2.3.1.160-RXN)
   enzyme: vinorine synthase, encoded by AT3G30280.1, AT5G23970.1, AT4G15400.1, AT3G26040.1, AT5G47950.1, AT1G24430.1; evidence: computational
- N-acetylneuraminate + acetyl-CoA <=> N-acetyl-9-O-acetylneuraminate + coenzyme A (EC 2.3.1.45; RXN-7864)
   enzyme: N-acetylneuraminate 7-O(or 9-O)-acetyltransferase, encoded by AT3G06550.2, AT2G34410.1, AT5G46340.1, AT1G29890.2; evidence: computational
- a hexanoyl-[acp] + 7 malonyl-CoA + 5 H+ <=> norsolorinate anthrone + a soluble [acyl-carrier protein] + 7 coenzyme A + 7 CO2 + 2 H2O (EC 2.3.1.221; RXN-9479)
   enzyme: norsolorinate anthrone synthase, encoded by AT1G30550.2, AT1G30545.2; evidence: computational
   enzyme: noranthrone synthase, encoded by AT1G45231.2; evidence: computational
- a cis-delta9-C28:1-[acp] + a malonyl-[acp] + H+ <=> a cis-delta11-3-oxo-C30:1-[acp] + a soluble [acyl-carrier protein] + CO2 (EC 2.3.1; RXN1G-138)
   enzyme: β-ketoacyl-acyl-carrier-protein synthase I, encoded by AT1G74960.2; evidence: computational
- an L-arginyl-[tRNAArg] + an N-terminal 3-sulfino-L-alanyl-[protein] => a tRNAArg + an N-terminal L-arginiyl-3-sulfino-L-alanyl-[protein] + H+ (EC 2.3.2.8; RXN-17890)
   enzyme: AT3G11240.1, encoded by AT3G11240.1
   enzyme: AT5G05700.1, encoded by AT5G05700.1
- a hexanoyl-[acp] + malonyl-CoA + H+ <=> a 3-oxooctanoyl-[acp] + CO2 + coenzyme A (EC 2.3.1.86; RXN-9650)
   enzyme: β-ketoacyl-acyl-carrier-protein synthase I, encoded by AT1G74960.2; evidence: computational
- γ-linolenoyl-CoA + a glycerolipid <=> a [glycerolipid]-γ-linolenate + coenzyme A (EC 2.3.1.23; RXN-16043)
   enzyme: lysophospholipid γ-linolenoyltransferase, encoded by LPLAT1 (At1g12640); evidence: experimental, PMID 24189065
- L-threonylcarbamoyladenylate + an adenine37 in tRNA <=> an N6-L-threonylcarbamoyladenine37 in tRNA + AMP (EC 2.3.1.234; RXN-14570)
   enzyme: AT2G45270, encoded by AT2G45270.1; evidence: computational
   enzyme: AT4G22720, encoded by AT4G22720.1; evidence: computational
- an octanoyl-[acp] + malonyl-CoA + H+ <=> a 3-oxodecanoyl-[acp] + CO2 + coenzyme A (EC 2.3.1.86; RXN-9651)
   enzyme: β-ketoacyl-acyl-carrier-protein synthase I, encoded by AT1G74960.2; evidence: computational
- icosanoyl-CoA + a malonyl-[acp] + H+ <=> coenzyme A + a 3-oxodocosanoyl-[acp] + CO2 (EC 2.3.1.41; RXN1G-460)
   enzyme: β-ketoacyl-acyl-carrier-protein synthase I, encoded by AT1G74960.2; evidence: computational
- α-D-glucosaminide-[heparan sulfate] + acetyl-CoA <=> N-acetyl-α-D-glucosaminide-[heparan sulfate] + coenzyme A (EC 2.3.1.78; 2.3.1.78-RXN)
   enzyme: heparan-α-glucosaminide N-acetyltransferase, encoded by AT5G47900.1, AT5G27730.1; evidence: computational
- 1-O-sinapoyl-β-D-glucose + cyanidin 3-O-[6-O-(4-O-β-D-glucosyl-p-coumaroyl)-2-O-(β-D-xylosyl)-β-D-glucosyl]-5-O-(6-O-malonyl-β-D-glucoside) <=> cyanidin 3-O-[6-O-(4-O-β-D-glucosyl-p-coumaroyl)-2-O-(2-O-sinapoyl-β-D-xylosyl)-β-D-glucosyl]-5-O-(6-O-malonyl-β-D-glucoside) + D-glucopyranose (EC 2.3.1; RXN-14355)
   enzyme: AT3G12240, encoded by AT3G12240.1; evidence: computational
   enzyme: AT3G12230, encoded by AT3G12230.1; evidence: computational
   enzyme: AT2G23000, encoded by AT2G23000.1; evidence: computational
   enzyme: cyanidin 3-O-[6-O-(4-O-β-D-glucosyl-p-coumaroyl)-2-O-(2-O-sinapoyl-β-D-xylosyl)-β-D-glucosyl]-5-O-(6-O-malonyl-β-D-glucoside) synthase, encoded by AT2G23000.1; evidence: experimental, PMID 17600138
- geraniol + acetyl-CoA <=> geranyl acetate + coenzyme A (EC 2.3.1.84; RXN-9192)
   enzyme: alcohol O-acetyltransferase, encoded by AT5G47980.1; evidence: computational
- a cis-delta11-C30:1-[acp] + a malonyl-[acp] + H+ <=> a cis-delta13-3-oxo-C32:1-[acp] + a soluble [acyl-carrier protein] + CO2 (EC 2.3.1; RXN1G-236)
   enzyme: β-ketoacyl-acyl-carrier-protein synthase I, encoded by AT1G74960.2; evidence: computational
- a (3Z)-docos-3-enoyl-[acp] + a malonyl-[acp] + H+ <=> a (5Z)-3-oxotetracos-5-enoyl-[acp] + a soluble [acyl-carrier protein] + CO2 (EC 2.3.1; RXN1G-26)
   enzyme: β-ketoacyl-acyl-carrier-protein synthase I, encoded by AT1G74960.2; evidence: computational
- sinapoyl-CoA + 16-hydroxypalmitate <=> coenzyme A + 16-sinapoyloxypalmitate (EC 2.3.1.188; RXN-13728)
   enzyme: omega-hydroxypalmitate O-sinapoyl transferase, encoded by AT3G48720.1; Km sinapoyl-CoA 173 µM; evidence: experimental, PMID 22158675
   enzyme: ω-hydroxypalmitate O-feruloyl transferase, encoded by AT3G48720.1, AT4G24510.1, AT5G63560.1; evidence: computational
- a peptide with N-terminal L-glutamine <=> a peptide with N-terminal 5-oxo-L-proline + ammonium (EC 2.3.2.5; GLUTAMINYL-PEPTIDE-CYCLOTRANSFERASE-RXN)
   enzyme: glutaminyl-peptide cyclotransferase, encoded by AT4G25720.1; evidence: computational
- a (7Z)-hexacos-7-enoyl-[acp] + a malonyl-[acp] + H+ <=> a (9Z)-3-oxooctacos-9-enoyl-[acp] + a soluble [acyl-carrier protein] + CO2 (EC 2.3.1; RXN1G-218)
   enzyme: β-ketoacyl-acyl-carrier-protein synthase I, encoded by AT1G74960.2; evidence: computational
- an acyl-CoA + sn-glycerol 3-phosphate <=> coenzyme A + a 2-acyl-sn-glycerol 3-phosphate (EC 2.3.1.198; RXN-13112)
   enzyme: glycerol-3-phosphate O-acyltransferase, encoded by GPAT8 (AT4G00400.1)
   enzyme: glycerol-3-phosphate 2-O-acyltransferase, encoded by GPAT4 (AT1G01610.1), AT3G11430.1, GPAT6 (AT2G38110.1); evidence: computational
   enzyme: Glycerol-3-phosphate 2-O-acyltransferase, encoded by AT3G11325.2; evidence: computational
- feruloyl-CoA + L-quinate <=> O-feruloylquinate + coenzyme A (EC 2.3.1.99; 2.3.1.99-RXN)
   enzyme: quinate O-hydroxycinnamoyltransferase, encoded by AT5G38130.1, AT3G50280.1, AT5G57840.1, AT4G13840.1, AT5G07860.1, AT3G50290.1; evidence: computational
- a (5Z)-tetracos-5-enoyl-[acp] + a malonyl-[acp] + H+ <=> a (7Z)-3-oxohexacos-7-enoyl-[acp] + a soluble [acyl-carrier protein] + CO2 (EC 2.3.1; RXN1G-306)
   enzyme: β-ketoacyl-acyl-carrier-protein synthase I, encoded by AT1G74960.2; evidence: computational
- stearoyl-CoA + sn-glycerol 3-phosphate <=> 1-stearoyl-sn-glycerol 3-phosphate + coenzyme A (EC 2.3.1.15; RXNQT-4383)
   enzyme: glycerol-3-phosphate O-stearoyltransferase, encoded by GPAT1 (AT1G06520.1); located in mitochondrion, endoplasmic reticulum membrane; evidence: experimental, PMID 12897259
- a cis-delta13-C32:1-[acp] + a malonyl-[acp] + H+ <=> a cis-delta15-3-oxo-C34:1-[acp] + a soluble [acyl-carrier protein] + CO2 (EC 2.3.1; RXN1G-324)
   enzyme: β-ketoacyl-acyl-carrier-protein synthase I, encoded by AT1G74960.2; evidence: computational
- a butanoyl-[acp] + malonyl-CoA + H+ <=> a 3-oxohexanoyl-[acp] + CO2 + coenzyme A (EC 2.3.1.86; RXN-9648)
   enzyme: β-ketoacyl-acyl-carrier-protein synthase I, encoded by AT1G74960.2; evidence: computational
- salutaridinol + acetyl-CoA <=> 7-O-acetylsalutaridinol + coenzyme A (EC 2.3.1.150; 2.3.1.150-RXN)
   enzyme: salutaridinol 7-O-acetyltransferase, encoded by AT4G15390.1, AT1G24420.1; evidence: computational
- an L-arginyl-[tRNAArg] + an N-terminal L-glutamyl-[protein] => a tRNAArg + an N-terminal L-arginiyl-L-glutamyl-[protein] + H+ (EC 2.3.2.8; RXN-17888)
   enzyme: AT3G11240.1, encoded by AT3G11240.1
   enzyme: AT5G05700.1, encoded by AT5G05700.1
- docosanoyl-CoA + sn-glycerol 3-phosphate <=> coenzyme A + 2-docosanoyl-glycerol 3-phosphate (EC 2.3.1.198; RXN-13736)
   enzyme: sn-2-glycerol-3-phosphate C16:0-CoA acyl transferase, encoded by AT3G11325.2, AT3G11430.1; evidence: computational
- a 5-L-glutamyl-[peptide] + an amino acid <=> an α-(5-L-glutamyl)-amino acid + a peptide (EC 2.3.2.2; GAMMA-GLUTAMYLTRANSFERASE-RXN)
   enzyme: γ-glutamyltransferase, encoded by AOAT2 (AT1G70580.1), AOAT1 (AT1G23310.1); located in peroxisome; evidence: computational
   enzyme: glutathione gamma-glutamylcysteinyltransferase, encoded by AT4G39650.1, AT4G39640.1
   enzyme: glutathione gamma-glutamylcysteinyltransferase, encoded by AT4G29210.1; located in vacuole
   enzyme: γ-glutamyltransferase, encoded by AT1G69820.1; evidence: computational
- a glutaryl-[acp] methyl ester + a malonyl-[acp] + H+ <=> a 3-oxopimeloyl-[acp] methyl ester + CO2 + a soluble [acyl-carrier protein] (EC 2.3.1.41; RXN-11479)
   enzyme: β-ketoacyl-acyl-carrier-protein synthase I, encoded by AT1G74960.2; evidence: computational
- an L-arginyl-[tRNAArg] + an N-terminal L-aspartyl-[protein] <=> a tRNAArg + an N-terminal L-arginiyl-L-aspartyl-[protein] + H+ (EC 2.3.2.8; RXN-17889)
   enzyme: AT5G05700.1, encoded by AT5G05700.1
   enzyme: AT3G11240.1, encoded by AT3G11240.1
- isovaleryl-CoA + an [apo BCAA dehydrogenase E2 protein] N6-dihydrolipoyl-L-lysine => a [apo BCAA dehydrogenase E2 protein] N6-S-[3-methylbutanoyl]dihydrolipoyl-L-lysine + coenzyme A (EC 2.3.1.168; ISOVALERYLCOA-DHLIPOAMIDE-RXN)
   enzyme: dihydrolipoyllysine-residue (2-methylpropanoyl)transferase, encoded by AT1G48030.1, BCE2 (AT3G06850.1); evidence: computational
- a cis-delta19-C38:1-[acp] + a malonyl-[acp] + H+ <=> a cis-delta21-3-oxo-C40:1-[acp] + a soluble [acyl-carrier protein] + CO2 (EC 2.3.1; RXN1G-132)
   enzyme: β-ketoacyl-acyl-carrier-protein synthase I, encoded by AT1G74960.2; evidence: computational
- palmitoleoyl-CoA + sn-glycerol 3-phosphate <=> 1-palmitoleylglycerol 3-phosphate + coenzyme A (EC 2.3.1.15; RXNQT-4384)
   enzyme: glycerol-3-phosphate O-palmitoleoyltransferase, encoded by GPAT1 (AT1G06520.1); located in mitochondrion, endoplasmic reticulum membrane; evidence: experimental, PMID 12897259
- sn-glycerol 3-phosphate + an acyl-[acyl-carrier protein] <=> a soluble [acyl-carrier protein] + a 1-acyl-sn-glycerol 3-phosphate (EC 2.3.1.15; GLYCEROL-3-P-ACYLTRANSFER-RXN)
   enzyme: glycerol-3-phosphate O-acyltransferase, encoded by GPAT8 (AT4G00400.1); evidence: author statement, PMID 17991776
   enzyme: glycerol-3-phosphate acyltransferase, encoded by ATS1 (AT1G32200.1); located in chloroplast stroma; evidence: experimental, PMID 16774646, 7678766
- a 1-(1-alkenyl)-sn-glycero-3-phosphocholine + an acyl-CoA <=> a plasmenylcholine + coenzyme A (EC 2.3.1.25; PLASMALOGEN-SYNTHASE-RXN)
   enzyme: plasmalogen synthase, encoded by AT2G45670.1, AT1G80950.1; evidence: computational
- a decanoyl-[acp] + malonyl-CoA + H+ <=> a 3-oxododecanoyl-[acp] + CO2 + coenzyme A (EC 2.3.1.86; RXN-9652)
   enzyme: β-ketoacyl-acyl-carrier-protein synthase I, encoded by AT1G74960.2; evidence: computational
- palmitoyl-CoA + sn-glycerol 3-phosphate <=> 1-palmitoylglycerol 3-phosphate + coenzyme A (EC 2.3.1.15; RXNQT-4382)
   enzyme: glycerol-3-phosphate O-palmitoyltransferase, encoded by GPAT1 (AT1G06520.1); located in mitochondrion, endoplasmic reticulum membrane; evidence: experimental, PMID 12897259
- hexadecanedioyl-CoA + sn-glycerol 3-phosphate <=> coenzyme A + sn-2-C16:0-DCA-LPA (EC 2.3.1.198; RXN-13735)
   enzyme: sn-2-glycerol-3-phosphate C16:0-DCA-CoA acyl transferase, encoded by AT3G11430.1, AT3G11325.2; evidence: computational
- a pimeloyl-[acp] + L-alanine + H+ <=> 8-amino-7-oxononanoate + CO2 + a soluble [acyl-carrier protein] (EC 2.3.1.47; RXN-11484)
   enzyme: 8-amino-7-oxononanoate synthase, encoded by AtbioF (AT5G04620.2); evidence: computational
- a myristoyl-[acp] + malonyl-CoA + H+ <=> a 3-oxohexadecanoyl-[acp] + CO2 + coenzyme A (EC 2.3.1.86; RXN-9654)
   enzyme: β-ketoacyl-acyl-carrier-protein synthase I, encoded by AT1G74960.2; evidence: computational
- taxa-4(20),11-dien-5α-ol + acetyl-CoA <=> taxa-4(20),11-dien-5-α-yl acetate + coenzyme A (EC 2.3.1.162; 2.3.1.162-RXN)
   enzyme: taxadien-5α-ol O-acetyltransferase, encoded by AT2G40230.1, AT3G62160.1, AT5G07080.1, AT2G23510.1, AT2G25150.1, AT1G28680.1; evidence: computational
- oleoyl-CoA + sn-glycerol 3-phosphate <=> 1-oleyl-2-lyso-phosphatidate + coenzyme A (EC 2.3.1.15; RXNQT-4385)
   enzyme: glycerol-3-phosphate O-oleoyltransferase, encoded by GPAT1 (AT1G06520.1); located in mitochondrion, endoplasmic reticulum membrane; evidence: experimental, PMID 12897259
- a dodecanoyl-[acp] + malonyl-CoA + H+ <=> a 3-oxotetradecanoyl-[acp] + CO2 + coenzyme A (EC 2.3.1.86; RXN-9653)
   enzyme: β-ketoacyl-acyl-carrier-protein synthase I, encoded by AT1G74960.2; evidence: computational
- kanamycin B + acetyl-CoA <=> H+ + N6'-acetylkanamycin-B + coenzyme A (EC 2.3.1.82; AMINOGLYCOSIDE-N6-ACETYLTRANSFERASE-RXN)
   enzyme: aminoglycoside N6'-acetyltransferase, encoded by AT2G39000.1; evidence: computational
- 22-hydroxy-docosanoyl-CoA + sn-glycerol 3-phosphate <=> coenzyme A + 2-ω-hydroxy-C22:0-LPA (EC 2.3.1.198; RXN-13803)
   enzyme: sn-2-glycerol-3-phosphate ω-OH-C22:0-CoA acyl transferase, encoded by AT3G11325.2, AT3G11430.1; evidence: computational
- a palmitoyl-[acp] + a malonyl-[acp] + H+ <=> a 3-oxooctadecanoyl-[acp] + CO2 + a soluble [acyl-carrier protein] (EC 2.3.1.86; RXN3O-1803)
   enzyme: fatty-acyl-CoA synthase, encoded by AT1G74960.2; evidence: computational
- an L-arginyl-[tRNAArg] + an N-terminal 3-sulfo-L-alanyl-[protein] => a tRNAArg + an N-terminal L-arginiyl-3-sulfo-L-alanyl-[protein] + H+ (EC 2.3.2.8; RXN-17891)
   enzyme: AT5G05700.1, encoded by AT5G05700.1
   enzyme: AT3G11240.1, encoded by AT3G11240.1
- an alcohol + acetyl-CoA <=> an acetic ester + coenzyme A (EC 2.3.1.84; ALCOHOL-O-ACETYLTRANSFERASE-RXN)
   enzyme: alcohol O-acetyltransferase, encoded by AT5G47980.1, AT1G34340.1, AT1G32910.1, AT1G78990.1, AT5G16410.1, AT3G50790.1, AT1G31490.1, AT5G49950.1; evidence: computational
   enzyme: Alcohol O-acetyltransferase, encoded by AT2G03140.12; evidence: computational
- an acyl-[acyl-carrier protein] + a malonyl-[acp] + H+ <=> a 3-oxoacyl-[acp] + CO2 + a soluble [acyl-carrier protein] (EC 2.3.1.41; 2.3.1.41-RXN)
   enzyme: β-ketoacyl-acyl-carrier-protein synthase I, encoded by AT2G04540.1, AT1G74960.1, AT1G74960.2; evidence: computational
   enzyme: β-ketoacyl-acyl-carrier-protein synthase I, encoded by AT5G46290.3; located in mitochondrial matrix; evidence: computational
- acetyl-CoA + spermidine <=> N1-acetylspermidine + H+ + coenzyme A (EC 2.3.1.57; SPERMACTRAN-RXN)
   enzyme: diamine N-acetyltransferase, encoded by AT3G22560.1, AT2G32030.1, AT2G04845.1, AT2G32020.1; evidence: computational
- an all-trans retinol-[cellular-retinol-binding-protein] + a phosphatidylcholine <=> a cellular-retinol-binding protein + an all-trans-retinyl ester + a 2-acyl-sn-glycero-3-phosphocholine (EC 2.3.1.135; 2.3.1.135-RXN)
   enzyme: phosphatidylcholine-retinol O-acyltransferase, encoded by AT5G16360.1; evidence: computational
- hexadecanedioyl-CoA + sn-glycerol 3-phosphate <=> coenzyme A + 1-C16:0-α,ω-dicarboxyl-2-lysophosphatidate (EC 2.3.1.15; RXN-13805)
   enzyme: sn-1-glycerol-3-phosphate C16:0-DCA-CoA acyl transferase, encoded by AT3G11325.2; evidence: computational
   enzyme: AT3G11430.1, encoded by AT3G11430.1; evidence: computational
- oleoyl-CoA + malonyl-CoA + H+ <=> 3-oxo-(11Z)-eicos-11-enoyl-CoA + CO2 + coenzyme A (EC 2.3.1.199; RXN-13322)
   enzyme: 3-oxo-(11Z)-icos-11-enoyl-CoA synthase, encoded by FAE1 (AT4G34520.1); evidence: experimental, PMID 12135493
- a cis-delta17-C36:1-[acp] + a malonyl-[acp] + H+ <=> a cis-delta19-3-oxo-C38:1-[acp] + a soluble [acyl-carrier protein] + CO2 (EC 2.3.1; RXN1G-1003)
   enzyme: β-ketoacyl-acyl-carrier-protein synthase I, encoded by AT1G74960.2; evidence: computational
- 4-coumaroyl-CoA + agmatine <=> H+ + coenzyme A + 4-coumaroylagmatine (EC 2.3.1.64; AGMATINE-N4-COUMAROYLTRANSFERASE-RXN)
   enzyme: agmatine N4-coumaroyltransferase, encoded by AT3G29636.1, AT3G29680.1, AT3G29720.1, AT3G29690.1, AT5G61160.1, AT3G29635.1; evidence: computational
- a phosphatidylcholine + a sterol <=> a 1-acyl-sn-glycero-3-phosphocholine + a steryl-ester (EC 2.3.1.43; 2.3.1.43-RXN)
   enzyme: phosphatidylcholine-sterol O-acyltransferase, encoded by AT1G27480.1; evidence: computational
- N-acetylneuraminate + acetyl-CoA <=> N-acetyl-7-O-acetylneuraminate + coenzyme A (EC 2.3.1.45; 2.3.1.45-RXN)
   enzyme: N-acetylneuraminate 7-O(or 9-O)-acetyltransferase, encoded by AT1G29890.2, AT5G46340.1, AT2G34410.1, AT3G06550.2; evidence: computational
- H+ + pimeloyl-CoA + L-alanine => CO2 + coenzyme A + 8-amino-7-oxononanoate (EC 2.3.1.47; 7KAPSYN-RXN)
   enzyme: 8-amino-7-oxononanoate synthase, encoded by AtbioF (AT5G04620.2); Km L-alanine 1400 µM, 6-CARBOXYHEXANOYL-COA 1.6 µM; evidence: experimental, PMID 16299174. Note: The cDNA encoding 7-keto-8-aminopelargonic acid/ 8-amino-7-oxononanoate synthase (AtbioF) has been isolated from Arabidopsis thaliana. The enzyme catalyzes the transamination of pimeloyl-CoA (carboxyhexanoyl-CoA) to 8-amino-7-oxononanoate, the entry reaction of the biotin biosynthesis. The enzyme was recombinant expressed in E. coli and its molecular function confirmed by means of functional complementation in a mutant E. coli strain. The monomeric enzyme is a cytosolic protein indicating that the biotin biosynthesis in plants is compartmented [PMID 16299174].
- stearoyl-CoA + malonyl-CoA + 2 NAD(P)H + 3 H+ <=> icosanoyl-CoA + 2 NAD(P)+ + CO2 + coenzyme A + H2O (EC 2.3.1.119; ICOSANOYL-COA-SYNTHASE-RXN)
   enzyme: fatty acid elongase, encoded by KCS1 (AT1G01120.1); evidence: experimental, PMID 10074711
   enzyme: fatty acid elongase, encoded by CER6 (AT1G68530.1); evidence: experimental, PMID 11041893
   enzyme: fatty acid elongase, encoded by AT5G43760.1, AT1G04220.1, AT1G25450.1; evidence: experimental, PMID 15277688
   enzyme: acyltransferase, encoded by AT2G26640.1
- icosanoyl-CoA + 1-dodecanol <=> arachidoyl dodecanoate + coenzyme A (EC 2.3.1.75; RXN-9356)
   enzyme: long-chain-alcohol O-fatty-acyltransferase, encoded by AT3G49210.1, AT3G49190.1, AT5G22490.1, AT5G53380.1, AT5G16350.1, AT5G12420.1, AT3G49200.1; evidence: computational
- a cis-delta15-C34:1-[acp] + a malonyl-[acp] + H+ <=> a cis-delta17-3-oxo-C36:1-[acp] + a soluble [acyl-carrier protein] + CO2 (EC 2.3.1; RXN1G-840)
   enzyme: β-ketoacyl-acyl-carrier-protein synthase I, encoded by AT1G74960.2; evidence: computational
- a (7Z)-tetradec-7-enoyl-[acp] + a malonyl-[acp] + H+ <=> a (9Z)-3-oxohexadec-9-enoyl-[acp] + a soluble [acyl-carrier protein] + CO2 (EC 2.3.1.41; RXN-10658)
   enzyme: β-ketoacyl-acyl-carrier-protein synthase I, encoded by AT1G74960.2; evidence: computational
